Pelargonidin
KEGG compound C05904
Also called: 3,5,7-Trihydroxy-2-(4-hydroxyphenyl)benzopyrylium chloride; 3,4',5,7-Tetrahydroxyflavylium chloride; Pelargonidin chloride; Pelargonidol chloride

Properties:
* Formula: C15H11O5
* Exact mass: 271.0606
* Mol weight: 271.24

Reactions:
* cis-3,4-Leucopelargonidin + 2-Oxoglutarate + Oxygen <=> Pelargonidin + Succinate + CO2 + 2 H2O (R04276, EC 1.14.20.4)
* Pelargonidin + UDP-glucose <=> Pelargonidin 3-O-glucoside + UDP (R06534, EC 2.4.1.115)
* (-)-Epiafzelechin + 2 NADP+ <=> Pelargonidin + 2 NADPH + H+ (R06541, EC 1.3.1.77)

Pathways:
* Flavonoid biosynthesis (map00941)
* Anthocyanin biosynthesis (map00942)
* Metabolic pathways (map01100)
* Biosynthesis of secondary metabolites (map01110)

Modules:
* Flavonoid biosynthesis, naringenin => pelargonidin (M00138)

Classification:
* Lipids > PK  Polyketides > PK12 Flavonoids > PK1201 Anthocyanidins
* Phytochemical compounds > Flavonoids > Flavonoids > Anthocyanidins and anthocyanins
* Secondary metabolites in pathway maps [br08011.html] > Biosynthetic pathways and modules of secondary metabolites
* Dietary phytochemicals [br08012.html] > Flavonoids

Cross-references:
* CAS: 134-04-3
* PubChem: 8192
* ChEBI: 25863 28510
* LIPIDMAPS: LMPK12010003
* KNApSAcK: C00007232
* J-GLOBAL: J244.797E
